Pathway: L-arginine biosynthesis
Organism: Bacteroides fragilis (strain ATCC 25285 / DSM 2151 / CCUG 4856 / JCM 11019 / LMG 10263 / NCTC 9343 / Onslow / VPI 2553 / EN-2)

Class: Amino-acid biosynthesis

Regulator: Arginine repressor, gene argR (BF0483), UniProt Q5LHY8
  Location: Cytoplasm
  Function: Regulates arginine biosynthesis genes.

Sub-pathway: L-arginine from L-ornithine and carbamoyl phosphate
Step 3 of 3: Argininosuccinate lyase, gene argH (BF0457), UniProt Q5LI10, EC 4.3.2.1
  2-(N(omega)-L-arginino)succinate = fumarate + L-arginine [RHEA:24020]
  Location: Cytoplasm
  Evidence for the pathway: by sequence model

Sub-pathway: N(2)-acetyl-L-ornithine from L-glutamate
Step 2 of 4: Acetylglutamate kinase, gene argB (BF0197), UniProt Q5LIQ2, EC 2.7.2.8
  N-acetyl-L-glutamate + ATP = N-acetyl-L-glutamyl 5-phosphate + ADP [RHEA:14629]
  Location: Cytoplasm
  Function: Catalyzes the ATP-dependent phosphorylation of N-acetyl-L-glutamate.
  Evidence for the pathway: by sequence model
Step 3 of 4: N-acetyl-gamma-glutamyl-phosphate reductase, gene argC (BF0480), UniProt Q5LHZ1, EC 1.2.1.38
  N-acetyl-L-glutamate 5-semialdehyde + phosphate + NADP(+) = N-acetyl-L-glutamyl 5-phosphate + NADPH + H(+) [RHEA:21588]
  Location: Cytoplasm
  Evidence for the pathway: by sequence model
